Mycoketide-Phosphates (cpd37195) in ModelSEED biochemistry

formula C30H60O4PR, charge -2; SMILES *CCCCC[C@H](C)CCC[C@H](C)CCC[C@H](C)CCC[C@H](C)CCC[C@H](C)CCCOP(=O)([O-])[O-]

Synonyms: a mycoketide phosphate

MetaCyc Mycoketide-Phosphates

Formed in:
- ATP + Mycoketides <=> ADP + H+ + Mycoketide-Phosphates (rxn41068, EC 2.7.1.M2)
Consumed in:
- GDP-mannose + Mycoketide-Phosphates <=> GDP + CPD-18607 (rxn45931)